# Lochnericine <=> Horhammericine
KEGG reaction R05867

Equation
Lochnericine <=> Horhammericine

Compounds
  Lochnericine (C11676, C21H24N2O3)
  Horhammericine (C11677, C21H24N2O4)

Substrate-product pairs
  Lochnericine / Horhammericine (RC01674)

Pathways
  Indole alkaloid biosynthesis (map00901)

Comment
  unclear reaction, 19-Hydroxylase

Cross-references
  RHEA: 61051
